Pathway figure: Gene interaction networks specific to the varying doses of 60Co radiation exposure
Paper: Gene Expression Profiling of Biological Pathway Alterations by Radiation Exposure . Kuei-Fang Lee, et al. Biomed Res Int. 2014;2014:834087. PMC4170887, F2
Candidate Homo sapiens genes, from OCR of the figure and alias matching: FADD, TNFSF10, POLB, CRKL, PCNA, ETV6, AHR, NFKB2, ACE, MBD2

Caption: Gene interaction networks specific to the varying doses of 60Co radiation exposure. (a) Gene interactions associated with cancer; (b) gene interactions associated with immune system diseases; (c) gene interactions associated with cell death.
